Regulated operon: yvaM
Organism: Bacillus subtilis 168
Source: DBTBS 4.1

Genes
Genes Synonyms Direction Genome position Function COG ID
yvaM
+ 3455472..3456242 COG0596R

Operon evidence: Genome analysis; upstream and downstream gene are on the opposite strand
Reference:

Promoters

Binding factor Regulation Location Absolute position Binding seq.(cis-element) Experimental evidence
YvaN Negative ND ND ND Hayashi K, et al. (2006): AR DB GS

Terminator

Terminator sequence Absolute position Position from stop codon Free energy [kcal/mol] Downstream of
AGGAATAGAAAACGCTTGGCTTCCTTGCGTTTTTTGTTACTTTAT
           >>>>>>>>   <<<<<<<<
3456252..3456270
10..28
-8.8
yvaM
